MNXR103824: RE3173

Reaction: Trans,cis,cis,cis,cis-2,12,15,18,21-tetracosapentaenoyl-CoA (MNXM1102086) + H(+) (MNXM1) + NADPH (MNXM738702) = NADP(+) (MNXM5) + All-cis-12,15,18,21-tetracosatetraenoyl-CoA (MNXM729460)
Mass and charge balanced.
Compounds:
- Trans,cis,cis,cis,cis-2,12,15,18,21-tetracosapentaenoyl-CoA (MNXM1102086; biggM:CE4853), C45H68N7O17P3S, charge -4, SMILES CC/C=C\C/C=C\C/C=C\C/C=C\CCCCCCCC/C=C/C(=O)SCCNC(=O)CCNC(=O)[C@H](O)C(C)(C)COP(=O)([O-])OP(=O)([O-])OC[C@@H]1O[C@H](N2C=NC3=C(N)N=CN=C32)[C@H](O)[C@@H]1OP(=O)([O-])[O-]
- H(+) (MNXM1; mnx:PROTON), H, charge 1, SMILES [H+]
- NADPH (MNXM738702; chebi:57783), C21H26N7O17P3, charge -4, SMILES NC(=O)C1=CN([C@@H]2O[C@H](COP(=O)([O-])OP(=O)([O-])OC[C@H]3O[C@@H](N4C=NC5=C4N=CN=C5N)[C@H](OP(=O)([O-])[O-])[C@@H]3O)[C@@H](O)[C@H]2O)C=CC1
- NADP(+) (MNXM5; chebi:58349), C21H25N7O17P3, charge -3, SMILES NC(=O)C1=CC=C[N+]([C@@H]2O[C@H](COP(=O)([O-])OP(=O)([O-])OC[C@H]3O[C@@H](N4C=NC5=C4N=CN=C5N)[C@H](OP(=O)([O-])[O-])[C@@H]3O)[C@@H](O)[C@H]2O)=C1
- All-cis-12,15,18,21-tetracosatetraenoyl-CoA (MNXM729460; biggM:CE4855), C45H70N7O17P3S, charge -4, SMILES CC/C=C\C/C=C\C/C=C\CC=CCCCCCCCCCCC(=O)SCCNC(=O)CCNC(=O)[C@H](O)C(C)(C)COP(=O)([O-])OP(=O)([O-])OC[C@@H]1O[C@H](N2C=NC3=C(N)N=CN=C32)[C@H](O)[C@@H]1OP(=O)([O-])[O-]

The same reaction in each source database:
- BiGG RE3173C (RE3173): Nicotinamide adenine dinucleotide phosphate + All-cis-12,15,18,21-tetracosatetraenoyl-CoA = H+ + Nicotinamide adenine dinucleotide phosphate - reduced + Trans,cis,cis,cis,cis-2,12,15,18,21-tetracosapentaenoyl-CoA
- BiGG RE3173R (RE3173): Nicotinamide adenine dinucleotide phosphate + All-cis-12,15,18,21-tetracosatetraenoyl-CoA = H+ + Nicotinamide adenine dinucleotide phosphate - reduced + Trans,cis,cis,cis,cis-2,12,15,18,21-tetracosapentaenoyl-CoA
